Regulon: BH0651 regulon
Organism: Paenibacillus sp. JDR-2
Source: RegPrecise 3
Regulator type: Transcription factor
Size: 3 genes in 1 operons
Method: comparative genomics reconstruction; positions are relative to the first gene's start codon
Biological process: Multidrug resistance; Multidrug efflux
Regulator family: GntR/Others
Regulator locus tag: Pjdr2_3952
Regulog: BH0651 - Bacillales

Regulated operons:
- BH0652-BH0653-BH0651. Site: GTGATATATTGTGTATACACGACATACACAATTTGATCG at -49 (score 5.9). Genes: BH0652 (Pjdr2_3954): ABC-type multidrug transport system, ATPase component; BH0653 (Pjdr2_3953): ABC-type multidrug transport system, permease component; BH0651 (Pjdr2_3952): Transcriptional regulator, GntR family.
